Pathway figure: Post-Translational Modifications of PCNA: Guiding for the Best DNA Damage Tolerance Choice
Paper: Post-Translational Modifications of PCNA: Guiding for the Best DNA Damage Tolerance Choice. Gemma Bellí, et al. J Fungi (Basel). 2022 Jun;8(6):621. PMC9225081, F2
Candidate Homo sapiens genes, from OCR of the figure and alias matching: RAD51, PCNA, RAD18, SRS2

Caption: PCNA post-translational modifications regulate DDT pathways. When fork stalling persists, cells activate DDT mechanisms through post-translational modifications on PCNA. Monoubiquitination of PCNA at K164 by Rad6-Rad18 promotes the switch from Polδ to translesion synthesis (TLS) polymerases for error-prone TLS damage bypass. K63 extended polyubiquitination of PCNA on K164 by Mms2/Ubc13-Rad5 for error-free damage bypass mediates template switching (TS). This modification might be also implied in fork protection by fork reversal. Unloading of SUMO-PCNA bound to Srs2 (sumoylated by Ubc9-Siz1) provides the salvage recombination pathway (SR) alternatively to TS or TLS, either at stalled replication forks (RFs) or, as shown, at gaps left behind RFs after re-initiation. Cell cycle stages where DDT processes predominantly take place in yeast are indicated. Blocking DNA lesions are depicted as a red star.
